Organism: Homo sapiens

Steps:

Step 1. Variant SLC6A20 does not cotransport L-Pro, Na+ from extracellulare region to cytosol
Failed reaction: it does not take place, and no products form. Normal inputs: Na+ + L-Pro
Takes place in: extracellular region
Defective catalyst: SLC6A20 T199M [plasma membrane], lacking its normal amino acid transmembrane transporter activity
SLC6A20 encodes the sodium- and chloride-dependent transporter SIT1 and mediates the sodium-dependent uptake of imino acids such as L-proline, N-methyl-L-proline and pipecolate as well as N-methylated amino acids and glycine. The human protein is expressed in the intestine and kidney. A common SNP in the SLC6A20 gene, a 596C-T transition that results in a thr199-to-met (T199M) substitution can contribute towards iminoglycinuria (IG; MIM:242600) or hyperglycinuria (HG; MIM:138500) (Broer et al. 2008).
Where:
  L-Pro = L-proline zwitterion
References, PMID: 19033659

Genes (1): SLC6A20

Name of the pathway: Variant SLC6A20 affecting amino acid transport contributes towards hyperglycinuria (HG) and iminoglycinuria (IG)
Reactome R-HSA-5660686

Parent pathway: SLC transporter disorders

SLC6A20 encodes the sodium- and chloride-dependent transporter SIT1 and mediates the sodium-dependent uptake of imino acids such as L-proline, N-methyl-L-proline and pipecolate as well as N-methylated amino acids and glycine (Broer & Gether 2012, Schweikhard & Ziegler 2012). The human protein is expressed in the intestine and kidney. A common SNP in the SLC6A20 gene, a 596C-T transition that results in a thr199-to-met (T199M) substitution can contribute towards iminoglycinuria (IG; MIM:242600) or hyperglycinuria (HG; MIM:138500) (Broer et al. 2008). Overall, mutations in SLC36A2 together with polymorphisms in the modifiers SLC6A20, SLC6A18, and SLC6A19 constitute the genetic basis for these phenotypes.
References, PMID: 22519513, 23177982, 19033659